Pathway: tRNA-queuosine biosynthesis
Organism: Bacillus thuringiensis subsp. konkukian (strain 97-27)

Class: tRNA modification

Member: S-adenosylmethionine:tRNA ribosyltransferase-isomerase, gene queA (BT9727_4151), UniProt Q6HDA8, EC 2.4.99.17
  7-aminomethyl-7-carbaguanosine(34) in tRNA + S-adenosyl-L-methionine = epoxyqueuosine(34) in tRNA + adenine + L-methionine + 2 H(+) [RHEA:32155]
  Location: Cytoplasm
  Evidence for the pathway: by sequence model
Member: NADPH-dependent 7-cyano-7-deazaguanine reductase, gene queF (BT9727_1233), UniProt Q6HLK3, EC 1.7.1.13
  7-aminomethyl-7-carbaguanine + 2 NADP(+) = 7-cyano-7-carbaguanine + 2 NADPH + 3 H(+) [RHEA:13409]
  Location: Cytoplasm
  Function: Catalyzes the NADPH-dependent reduction of 7-cyano-7-deazaguanine (preQ0) to 7-aminomethyl-7-deazaguanine (preQ1).
  Evidence for the pathway: by sequence model
Member: Queuine tRNA-ribosyltransferase, gene tgt (BT9727_4150), UniProt Q6HDA9, EC 2.4.2.29
  7-aminomethyl-7-carbaguanine + guanosine(34) in tRNA = 7-aminomethyl-7-carbaguanosine(34) in tRNA + guanine [RHEA:24104]
  Cofactors: Zn(2+)
  Function: Catalyzes the base-exchange of a guanine (G) residue with the queuine precursor 7-aminomethyl-7-deazaguanine (PreQ1) at position 34 (anticodon wobble position) in tRNAs with GU(N) anticodons (tRNA-Asp, -Asn, -His and -Tyr). Catalysis occurs through a double-displacement mechanism. The nucleophile active site attacks the C1' of nucleotide 34 to detach the guanine base from the RNA, forming a covalent enzyme-RNA intermediate. The proton acceptor active site deprotonates the incoming PreQ1, allowing a nucleophilic attack on the C1' of the ribose to form the product. After dissociation, two additional enzymatic reactions on the tRNA convert PreQ1 to queuine (Q), resulting in the hypermodified nucleoside queuosine (7-(((4,5-cis-dihydroxy-2-cyclopenten-1-yl)amino)methyl)-7-deazaguanosine).
  Evidence for the pathway: by sequence model
